iEKO11_1354: Transport, Outer Membrane
Organism: Escherichia coli KO11FL
46 reactions and 25 genes.

1. 1,4-alpha-D-glucan transport via diffusion (extracellular to periplasm) irreversible, EC 2.4.1.161
   1,4-alpha-D-glucan [extracellular space] → 1,4-alpha-D-glucan [periplasm]
   Genes: EKO11_4286

2. N-acetylneuraminate transport via diffusion (extracellular to periplasm)
   N-Acetylneuraminate [extracellular space] ⇌ N-Acetylneuraminate [periplasm]
   Genes: EKO11_4005 or EKO11_2901 or EKO11_1540

3. Adenosine transport via diffusion (extracellular to periplasm)
   Adenosine [extracellular space] ⇌ Adenosine [periplasm]
   Genes: EKO11_3438

4. Adenosylcobalimin transport via ton system (extermal)
   Adenosylcobalamin [extracellular space] + H+ [periplasm] → Adenosylcobalamin [periplasm] + H+ [cytosol]
   Genes: EKO11_4346 and (EKO11_2599 and EKO11_0710 and EKO11_0709)

5. Aerobactin secretion (to extracellular)
   Aerobactin minus Fe3 [periplasm] + H+ [periplasm] → Aerobactin minus Fe3 [extracellular space] + H+ [cytosol]

6. Aerobactin transport via ton system (extracellular)
   Aerobactin [extracellular space] + H+ [periplasm] → Aerobactin [periplasm] + H+ [cytosol]

7. Cobinamide transport via ton system (extermal)
   Cobinamide [extracellular space] + H+ [periplasm] → Cobinamide [periplasm] + H+ [cytosol]
   Genes: EKO11_4346 and (EKO11_2599 and EKO11_0710 and EKO11_0709)

8. Cob(1)alamin transport via ton system (extermal)
   Cob(I)alamin [extracellular space] + H+ [periplasm] → Cob(I)alamin [periplasm] + H+ [cytosol]
   Genes: EKO11_4346 and (EKO11_2599 and EKO11_0710 and EKO11_0709)

9. Chloramphenicol transport via TolC system
   Chloramphenicol [periplasm] + H+ [periplasm] → Chloramphenicol [extracellular space] + H+ [cytosol]
   Genes: (EKO11_3384 and EKO11_0226 and EKO11_0683) or (EKO11_3384 and EKO11_1268 and EKO11_0683)

10. Coprogen transport via ton system (extracellular)
   Coprogen [extracellular space] + H+ [periplasm] → Coprogen [periplasm] + H+ [cytosol]
   Genes: EKO11_2732 and (EKO11_2599 and EKO11_0710 and EKO11_0709)

11. Copper transport out via proton antiport
   Cu+ [cytosol] + H+ [extracellular space] → Cu+ [extracellular space] + H+ [cytosol]
   Genes: EKO11_3295 and EKO11_3294 and EKO11_3293 and EKO11_3292

12. Deoxycytidine transport via diffusion (extracellular to periplasm)
   Deoxycytidine [extracellular space] ⇌ Deoxycytidine [periplasm]
   Genes: EKO11_3438

13. Fatty acid (dodecanoate) transport via facilitated irreversible diffusion (extracellular to periplasm)
   Dodecanoate (n-C12:0) [extracellular space] → Dodecanoate (n-C12:0) [periplasm]
   Genes: EKO11_1422

14. Deoxyadenosine transport via diffusion (extracellular to periplasm)
   Deoxyadenosine [extracellular space] ⇌ Deoxyadenosine [periplasm]
   Genes: EKO11_3438

15. Doxorubicin transport via TolC system
   Doxorubicin [periplasm] + H+ [periplasm] → Doxorubicin [extracellular space] + H+ [cytosol]
   Genes: (EKO11_3384 and EKO11_0226 and EKO11_0683) or (EKO11_3384 and EKO11_1268 and EKO11_0683)

16. Deoxyuridine transport via diffusion (extracellular to periplasm)
   Deoxyuridine [extracellular space] ⇌ Deoxyuridine [periplasm]
   Genes: EKO11_3438

17. Fe(III)hydroxamine transport via ton system (extracellular)
   Fe(III)hydroxamate [extracellular space] + H+ [periplasm] → Fe(III)hydroxamate [periplasm] + H+ [cytosol]
   Genes: EKO11_3766 and (EKO11_2599 and EKO11_0710 and EKO11_0709)

18. Ferrichrome transport via ton system (extracellular)
   Ferrichrome [extracellular space] + H+ [periplasm] → Ferrichrome [periplasm] + H+ [cytosol]
   Genes: EKO11_3766 and (EKO11_2599 and EKO11_0710 and EKO11_0709)

19. Fe-enterobactin transport via ton system (extracellular)
   Fe-enterobactin [extracellular space] + H+ [periplasm] → Fe-enterobactin [periplasm] + H+ [cytosol]
   Genes: EKO11_3282 and (EKO11_2599 and EKO11_0710 and EKO11_0709)

20. Fusidic acid transport via TolC system
   Fusidic acid [periplasm] + H+ [periplasm] → Fusidic acid [extracellular space] + H+ [cytosol]
   Genes: (EKO11_3384 and EKO11_0226 and EKO11_0683) or (EKO11_3384 and EKO11_1268 and EKO11_0683)

21. Ferroxamine transport via ton system (extracellular)
   Generic ferrioxamine-Fe-III [extracellular space] + H+ [periplasm] → Generic ferrioxamine-Fe-III [periplasm] + H+ [cytosol]
   Genes: EKO11_3766 and (EKO11_2599 and EKO11_0710 and EKO11_0709)

22. Glucose transport via diffusion (extracellular to periplasm)
   D-Glucose [extracellular space] → D-Glucose [periplasm]
   Genes: EKO11_4286

23. Guanine transport via diffusion (extracellular to periplasm)
   Guanine [extracellular space] ⇌ Guanine [periplasm]
   Genes: EKO11_3438

24. Hexadecanoate transport via facilitated irreversible diffusion (extracellular to periplasm)
   Hexadecanoate (n-C16:0) [extracellular space] → Hexadecanoate (n-C16:0) [periplasm]
   Genes: EKO11_1422

25. Hexadecenoate transport via facilitated irreversible diffusion (extracellular to periplasm)
   Hexadecenoate (n-C16:1) [extracellular space] → Hexadecenoate (n-C16:1) [periplasm]
   Genes: EKO11_1422

26. Ferric 2,3-dihydroxybenzoylserine transport via ton system (extracellular)
   Ferric 2,3-dihydroxybenzoylserine [extracellular space] + H+ [periplasm] → Ferric 2,3-dihydroxybenzoylserine [periplasm] + H+ [cytosol]
   Genes: (EKO11_3081 and (EKO11_2599 and EKO11_0710 and EKO11_0709)) or (EKO11_1599 and (EKO11_2599 and EKO11_0710 and EKO11_0709))

27. Inosine transport via diffusion (extracellular to periplasm)
   Inosine [extracellular space] ⇌ Inosine [periplasm]
   Genes: EKO11_3438

28. Maltotriose transport via diffusion (extracellular to periplasm) irreversible
   Maltotriose [extracellular space] → Maltotriose [periplasm]
   Genes: EKO11_4286

29. MaltotetraoseMaltotriose transport via diffusion (extracellular to periplasm) irreversible
   Maltotetraose [extracellular space] → Maltotetraose [periplasm]
   Genes: EKO11_4286

30. MaltoseMaltotriose transport via diffusion (extracellular to periplasm) irreversible
   Maltose [extracellular space] → Maltose [periplasm]
   Genes: EKO11_4286

31. Maltohexaose transport via diffusion (extracellular to periplasm) irreversible
   Maltohexaose [extracellular space] → Maltohexaose [periplasm]
   Genes: EKO11_4286

32. MaltopentaoseMaltotriose transport via diffusion (extracellular to periplasm) irreversible
   Maltopentaose [extracellular space] → Maltopentaose [periplasm]
   Genes: EKO11_4286

33. Minocycline transport via TolC system
   H+ [periplasm] + Minocycline [periplasm] → H+ [cytosol] + Minocycline [extracellular space]
   Genes: (EKO11_3384 and EKO11_0226 and EKO11_0683) or (EKO11_3384 and EKO11_1268 and EKO11_0683)

34. Myo-inositol phosphate transport via diffusion (extracellular to periplasm)
   Myo-Inositol hexakisphosphate [extracellular space] → Myo-Inositol hexakisphosphate [periplasm]

35. Octadecanoate transport via facilitated irreversible diffusion (extracellular to periplasm)
   Octadecanoate (n-C18:0) [extracellular space] → Octadecanoate (n-C18:0) [periplasm]
   Genes: EKO11_1422

36. Octadecenoate (n-C18:1) transport via facilitated irreversible diffusion (extracellular to periplasm)
   Octadecenoate (n-C18:1) [extracellular space] → Octadecenoate (n-C18:1) [periplasm]
   Genes: EKO11_1422

37. Protoheme transport irreversible out via diffusion (periplasm to extracellular)
   Protoheme [periplasm] → Protoheme [extracellular space]

38. Tetradecanoate transport via facilitated irreversible diffusion (extracellular to periplasm)
   Tetradecanoate (n-C14:0) [extracellular space] → Tetradecanoate (n-C14:0) [periplasm]
   Genes: EKO11_1422

39. Tetradecenoate transport via facilitated irreversible diffusion (extracellular to periplasm)
   Tetradecenoate (n-C14:1) [extracellular space] → Tetradecenoate (n-C14:1) [periplasm]
   Genes: EKO11_1422

40. Tetracycline transport via TolC system
   H+ [periplasm] + Tetracycline [periplasm] → H+ [cytosol] + Tetracycline [extracellular space]
   Genes: (EKO11_3384 and EKO11_0226 and EKO11_0683) or (EKO11_3384 and EKO11_1268 and EKO11_0683)

41. Uridine transport via diffusion (extracellular to periplasm)
   Uridine [extracellular space] ⇌ Uridine [periplasm]
   Genes: EKO11_3438

42. 4-hydroxyphenylacetate transport via diffusion (extracellular to periplasm)
   4-Hydroxyphenylacetate [extracellular space] ⇌ 4-Hydroxyphenylacetate [periplasm]
   Genes: EKO11_3566 or EKO11_2901 or EKO11_2437 or EKO11_1540

43. Novobiocin transport via diffusion (extracellular to periplasm)
   Novobiocin [extracellular space] ⇌ Novobiocin [periplasm]
   Genes: none (spontaneous)

44. Novobiocin transport via TolC system
   H+ [periplasm] + Novobiocin [periplasm] → H+ [cytosol] + Novobiocin [extracellular space]
   Genes: (EKO11_3384 and EKO11_0226 and EKO11_0683) or (EKO11_3384 and EKO11_1268 and EKO11_0683)

45. Rifampin transport via diffusion (extracellular to periplasm)
   Rifampin [extracellular space] ⇌ Rifampin [periplasm]
   Genes: none (spontaneous)

46. Rifampin transport via TolC system
   H+ [periplasm] + Rifampin [periplasm] → H+ [cytosol] + Rifampin [extracellular space]
   Genes: (EKO11_3384 and EKO11_0226 and EKO11_0683) or (EKO11_3384 and EKO11_1268 and EKO11_0683)

Genes: EKO11_4286, EKO11_4005, EKO11_2901, EKO11_1540, EKO11_3438, EKO11_4346, EKO11_2599, EKO11_0710, EKO11_0709, EKO11_3384, EKO11_0226, EKO11_0683, EKO11_1268, EKO11_2732, EKO11_3295, EKO11_3294, EKO11_3293, EKO11_3292, EKO11_1422, EKO11_3766, EKO11_3282, EKO11_3081, EKO11_1599, EKO11_3566, EKO11_2437